RHEA:63752: kermesate + UDP-alpha-D-glucose = carminate + UDP + 2 H(+)

Left side:
- kermesate: CHEBI:149530; formula C16H9O8, charge -1; SMILES Cc1c(C(=O)[O-])c(O)cc2c1C(=O)c1c(O)cc(O)c(O)c1C2=O
- UDP-alpha-D-glucose [UDP-α-D-glucose(2−)]: CHEBI:58885; formula C15H22N2O17P2, charge -2; SMILES O=c1ccn([C@@H]2O[C@H](COP(=O)([O-])OP(=O)([O-])O[C@H]3O[C@H](CO)[C@@H](O)[C@H](O)[C@H]3O)[C@@H](O)[C@H]2O)c(=O)[nH]1
Right side:
- carminate [carminate(2−)]: CHEBI:149531; formula C22H18O13, charge -2; SMILES Cc1c(C(=O)[O-])c(O)cc2c1C(=O)c1c(O)c([C@@H]3O[C@H](CO)[C@@H](O)[C@H](O)[C@H]3O)c([O-])c(O)c1C2=O
- UDP [UDP(3−)]: CHEBI:58223; formula C9H11N2O12P2, charge -3; SMILES O=c1ccn([C@@H]2O[C@H](COP(=O)([O-])OP(=O)([O-])[O-])[C@@H](O)[C@H]2O)c(=O)[nH]1
- 2 x H(+) [hydron]: CHEBI:15378; formula H, charge 1; SMILES [H+]
Reaction SMILES (left to right): CC1=C(C(=O)[O-])C(O)=CC2=C1C(=O)C1=C(O)\C=C(O)/C(O)=C\1C2=O.O=C1C=CN([C@@H]2O[C@H](COP(=O)([O-])OP(=O)([O-])O[C@H]3O[C@H](CO)[C@@H](O)[C@H](O)[C@H]3O)[C@@H](O)[C@H]2O)C(=O)N1>>CC1=C(C(=O)[O-])C(O)=CC2=C1C(=O)C1=C(O)\C([C@@H]3O[C@H](CO)[C@@H](O)[C@H](O)[C@H]3O)=C([O-])/C(O)=C\1C2=O.O=C1C=CN([C@@H]2O[C@H](COP(=O)([O-])OP(=O)([O-])[O-])[C@@H](O)[C@H]2O)C(=O)N1.[H+].[H+]
Status: approved, chemically balanced.

Enzymes curated in Swiss-Prot (1 proteins, 1 organisms):
- Dactylopius coccus (Cochineal): UTG2, UDP-glucosyltransferase 2 (A0A291PQH4; physiological direction left-to-right; experimental; PMID:29215010)

Literature: PMID:29215010
